CDK2: innate immunity interactions
Curated in InnateDB. Organism: Homo sapiens.

CDK2 physically associates with ACO2 (physical association). coimmunoprecipitation, embryonic stem cell line, PMID 21319273
CDK2 physically associates with AHCY (physical association). coimmunoprecipitation, embryonic stem cell line, PMID 21319273
CDK2 physically associates with ATP5A1 (physical association). coimmunoprecipitation, embryonic stem cell line, PMID 21319273
CDK2 physically associates with ATP5B (physical association). coimmunoprecipitation, embryonic stem cell line, PMID 21319273
CDK2 physically associates with ATP5D (physical association). coimmunoprecipitation, embryonic stem cell line, PMID 21319273
CDK2 physically associates with ATP5F1 (physical association). coimmunoprecipitation, embryonic stem cell line, PMID 21319273
CDK2 physically associates with ATP5L (physical association). coimmunoprecipitation, embryonic stem cell line, PMID 21319273
CDK2 physically associates with ATP5O (physical association). coimmunoprecipitation, embryonic stem cell line, PMID 21319273
CDK2 physically associates with BZW1 (physical association). coimmunoprecipitation, embryonic stem cell line, PMID 21319273
CDK2 physically associates with CALR (physical association). coimmunoprecipitation, embryonic stem cell line, PMID 21319273
CDK2 physically associates with CASP3 (physical association). coimmunoprecipitation, embryonic stem cell line, PMID 21319273
CDK2 physically associates with CYCS (physical association). coimmunoprecipitation, embryonic stem cell line, PMID 21319273
CDK2 physically associates with FUBP1 (physical association). coimmunoprecipitation, embryonic stem cell line, PMID 21319273
CDK2 physically associates with GOT2 (physical association). coimmunoprecipitation, embryonic stem cell line, PMID 21319273
CDK2 physically associates with HADHA (physical association). coimmunoprecipitation, embryonic stem cell line, PMID 21319273
CDK2 physically associates with HADHB (physical association). coimmunoprecipitation, embryonic stem cell line, PMID 21319273
CDK2 physically associates with HMGA1 (physical association). coimmunoprecipitation, embryonic stem cell line, PMID 21319273
CDK2 physically associates with HMGB1 (physical association). coimmunoprecipitation, embryonic stem cell line, PMID 21319273
CDK2 physically associates with HMGB2 (physical association). coimmunoprecipitation, embryonic stem cell line, PMID 21319273
CDK2 physically associates with HSPD1 (physical association). coimmunoprecipitation, embryonic stem cell line, PMID 21319273
CDK2 physically associates with LMNA (physical association). coimmunoprecipitation, embryonic stem cell line, PMID 21319273
CDK2 physically associates with MATR3 (physical association). coimmunoprecipitation, embryonic stem cell line, PMID 21319273
CDK2 physically associates with MDH2 (physical association). coimmunoprecipitation, embryonic stem cell line, PMID 21319273
CDK2 physically associates with MRPL43 (physical association). coimmunoprecipitation, embryonic stem cell line, PMID 21319273
CDK2 physically associates with MSH2 (physical association). coimmunoprecipitation, embryonic stem cell line, PMID 21319273
CDK2 physically associates with MT-CO2 (physical association). coimmunoprecipitation, embryonic stem cell line, PMID 21319273
CDK2 physically associates with OAT (physical association). coimmunoprecipitation, embryonic stem cell line, PMID 21319273
CDK2 physically associates with PARP1 (physical association). coimmunoprecipitation, embryonic stem cell line, PMID 21319273
CDK2 physically associates with PRKDC (physical association). coimmunoprecipitation, embryonic stem cell line, PMID 21319273
CDK2 physically associates with PRMT1 (physical association). coimmunoprecipitation, embryonic stem cell line, PMID 21319273
CDK2 physically associates with PUF60 (physical association). coimmunoprecipitation, embryonic stem cell line, PMID 21319273
CDK2 physically associates with SAP18 (physical association). coimmunoprecipitation, embryonic stem cell line, PMID 21319273
CDK2 physically associates with SFPQ (physical association). coimmunoprecipitation, embryonic stem cell line, PMID 21319273
CDK2 physically associates with SLC25A3 (physical association). coimmunoprecipitation, embryonic stem cell line, PMID 21319273
CDK2 physically associates with SLC25A4 (physical association). coimmunoprecipitation, embryonic stem cell line, PMID 21319273
CDK2 physically associates with SMARCA5 (physical association). coimmunoprecipitation, embryonic stem cell line, PMID 21319273
CDK2 physically associates with SMC1A (physical association). coimmunoprecipitation, embryonic stem cell line, PMID 21319273
CDK2 physically associates with SMC3 (physical association). coimmunoprecipitation, embryonic stem cell line, PMID 21319273
CDK2 physically associates with SMC4 (physical association). coimmunoprecipitation, embryonic stem cell line, PMID 21319273
CDK2 physically associates with SUB1 (physical association). coimmunoprecipitation, embryonic stem cell line, PMID 21319273
CDK2 physically associates with SUPT16H (physical association). coimmunoprecipitation, embryonic stem cell line, PMID 21319273
CDK2 physically associates with TOP1 (physical association). coimmunoprecipitation, embryonic stem cell line, PMID 21319273
CDK2 physically associates with TPT1 (physical association). coimmunoprecipitation, embryonic stem cell line, PMID 21319273
CDK2 physically associates with TRIM28 (physical association). coimmunoprecipitation, embryonic stem cell line, PMID 21319273
CDK2 physically associates with TUFM (physical association). coimmunoprecipitation, embryonic stem cell line, PMID 21319273
CDK2 physically associates with UBA1 (physical association). coimmunoprecipitation, embryonic stem cell line, PMID 21319273
CDK2 physically associates with VDAC1 (physical association). coimmunoprecipitation, embryonic stem cell line, PMID 21319273
CDK2 physically associates with VDAC2 (physical association). coimmunoprecipitation, embryonic stem cell line, PMID 21319273
CDK2 physically associates with XRCC5 (physical association). coimmunoprecipitation, embryonic stem cell line, PMID 21319273